Reaction: H+ + NADPH + 7,8-Dihydrobiopterin <-> NADP+ + Tetrahydrobiopterin (SABIO-RK)

Bos taurus: dihydrofolate reductase (EC 1.5.1.3), DHFR (P00376). Source: 13C and 15N nuclear magnetic resonance evidence of the ionization state of substrates bound to bovine dihydrofolate reductase (PMID 2322563).
  7,8-Dihydrobiopterin + NADPH + H+ => NADP+ + Tetrahydrobiopterin; pH 6; kcat 0.69 ± 0.05 s^-1, Km(7,8-Dihydrobiopterin) 7.21e-06 ± 1.1e-06 M, concentration(NADPH) 0.0001 M
Leishmania major: pteridine reductase (EC 1.5.1.33), PTR1 (Q01782). Source: Dissecting the metabolic roles of pteridine reductase 1 in Trypanosoma brucei and Leishmania major (PMID 21239486).
  H+ + NADPH + 7,8-Dihydrobiopterin => Tetrahydrobiopterin + NADP+; rate law Allosteric feedback inhibition; recombinant; pH 7.4, 25 °C; concentration(7,8-Dihydrobiopterin) 5e-08 to 4e-06 M, Km(7,8-Dihydrobiopterin) 3.32e-06 ± 4.8e-07 M, concentration(NADPH) 0.0001 M, Ki(7,8-Dihydrobiopterin) 1.5e-07 ± 2.2e-08 M, concentration(unknown compound) 5e-09 M, kcat/Km(7,8-Dihydrobiopterin) 1.7e+05 M^-1 s^-1, kcat 0.57 s^-1
Leishmania tarentolae: pteridine reductase (EC 1.5.1.33).
  7,8-Dihydrobiopterin + H+ + NADPH => Tetrahydrobiopterin + NADP+; rate law Michaelis-Menten; recombinant; pH 6, 25 °C; kcat/Km(7,8-Dihydrobiopterin) 7e+04 M^-1 s^-1, Km(7,8-Dihydrobiopterin) 3.3e-06 ± 2.9e-06 M, concentration(NADPH) 0.0002 M, kcat 0.25 ± 0.08 s^-1
Leishmania tarentolae: pteridine reductase (EC 1.5.1.33), PTR1 (P42556). Source: Pterin and folate reduction by the Leishmania tarentolae H locus short-chain dehydrogenase/reductase PTR1 (PMID 9186479).
  H+ + NADPH + 7,8-Dihydrobiopterin => Tetrahydrobiopterin + NADP+; rate law Michaelis-Menten; recombinant; pH 6, 22 °C; Vmax 8.333e-06 ± 8.333e-07 mol s^-1 g^-1, concentration(NADPH) 0.0001 M, Km(7,8-Dihydrobiopterin) 3.3e-05 ± 2.9e-06 M
Rattus norvegicus: dihydrofolate reductase (EC 1.5.1.3).
  H+ + NADPH + 7,8-Dihydrobiopterin => NADP+ + Tetrahydrobiopterin; rate law Michaelis-Menten; recombinant; pH 6.8, 25 °C; concentration(NADPH) 1.7e-05 M, Km(7,8-Dihydrobiopterin) 4.3e-05 M, concentration(7,8-Dihydrobiopterin) 0 to 6.4e-05 M
  NADPH + H+ + 7,8-Dihydrobiopterin => Tetrahydrobiopterin + NADP+; rate law Competitive inhibition; recombinant; pH 6.8, 25 °C; Ki(Trimethoprim) 2.85e-07 M, concentration(Trimethoprim) 0 to 3.6e-06 M, concentration(NADPH) 1.7e-05 M, concentration(7,8-Dihydrobiopterin) 0 to 6.4e-05 M, Km(7,8-Dihydrobiopterin) 4.3e-05 M
Trypanosoma brucei: pteridine reductase (EC 1.5.1.33), PTR1 (O76290). Source: Dissecting the metabolic roles of pteridine reductase 1 in Trypanosoma brucei and Leishmania major (PMID 21239486).
  7,8-Dihydrobiopterin + H+ + NADPH => Tetrahydrobiopterin + NADP+; rate law Allosteric feedback inhibition; recombinant; pH 7.4, 25 °C; concentration(unknown compound) 1.1e-09 M, concentration(7,8-Dihydrobiopterin) 1e-08 to 3e-06 M, Ki(7,8-Dihydrobiopterin) 1.16e-06 ± 2.7e-07 M, kcat/Km(7,8-Dihydrobiopterin) 1.7e+06 M^-1 s^-1, concentration(NADPH) 0.0001 M, kcat 0.05 s^-1, Km(7,8-Dihydrobiopterin) 2.94e-08 ± 6.1e-09 M
  7,8-Dihydrobiopterin + NADPH + H+ => Tetrahydrobiopterin + NADP+; rate law Michaelis-Menten; recombinant; pH 7.4, 25 °C; concentration(NADPH) 2e-07 to 0.0002 M, concentration(7,8-Dihydrobiopterin) 2.5e-08 M, concentration(unknown compound) 1.1e-09 M, kcat 0.05 s^-1, Km(NADPH) 1.7e-06 ± 1e-07 M